Curated chemical-gene interactions, Comparative Toxicogenomics Database
Organism: Ctenopharyngodon idella

Effects on cell and tissue processes:
- albicanol inhibits the reaction [[profenofos results in increased DNA catabolic process, endonucleolytic] which results in increased abundance of the compound], in Hepatocytes, Cell Line (PMID 35143987)
- [profenofos results in increased DNA catabolic process, endonucleolytic] which results in increased abundance of the compound, in Hepatocytes, Cell Line (PMID 35143987)

Compound: 8-Hydroxy-2'-Deoxyguanosine (MeSH D000080242)
